# NCOA1-PPARG complex

Organism: Homo sapiens
Source: CORUM
Cell line: in vitro
Purification: gst pull down
Reference: PMID 11027271

Formation of the NCOA1-PPARG complex is induced by the PPARG agonist rosiglitazone.

Subunits (2):
- NCOA1 (nuclear receptor coactivator 1): Nuclear receptor coactivator 1
- PPARG (peroxisome proliferator activated receptor gamma): Peroxisome proliferator-activated receptor gamma

Synonyms: SRC1-PPARG complex
Functions: nucleus; cellular response to hormone stimulus; positive regulation of DNA-templated transcription
Drugs: Using luciferase reporter gene experiments in HeLa cells, it was shown that rosiglitazone increases the activity of the NCOA1-PPARG complex (PMID: 21220509).
